MNXR148428: [peptide]-(2S)-2-hydroxyglycine peptidyl-amide-lyase (glyoxylate-forming)

Reaction: H(+) (MNXM1) + glyoxylate (MNXM69) + peptidyl amide (MNXM740083) = [Peptide]-(2S)-2-hydroxyglycine (MNXM728972)
Mass and charge balanced.
EC numbers: 4.3.2.5 (peptidylamidoglycolate lyase)

The same reaction in each source database:
- KEGG R03874 ([peptide]-(2S)-2-hydroxyglycine peptidyl-amide-lyase (glyoxylate-forming)): [Peptide]-(2S)-2-hydroxyglycine <=> [Peptide]-amide + Glyoxylate
